Automatic matches of the figure's words to Homo sapiens gene names (unchecked): UBE2D1, MYD88, TRAF6

Caption: On stimulation by TLR ligand, all TLRs except for TLR3 recruit MyD88 via interactions between TIR domains on each other. MyD88 then recruit the down-stream signal molecules, leading to the activation of NF-κB. Under the circumstance of UPEC infection, TcpC blocks TLR signaling pathway though two mechanisms: 1) TcpC-TIR blocks the interaction between TLR and MyD88 by direct association with MyD88; 2) TcpC functions as an E3 ubiquitin ligase, in combination with UBE2D1, to promote ubiquitination of MyD88, leading to degradation of MyD88 by proteasomes.
Paper: TcpC inhibits toll-like receptor signaling pathway by serving as an E3 ubiquitin ligase that promotes degradation of myeloid differentiation factor 88. Jia-qi Fang, et al. PLoS Pathog. 2021 Mar;17(3):e1009481. PMC8041205, F8
Pathway figure: TcpC inhibits toll-like receptor signaling pathway by serving as an E3 ubiquitin ligase that promotes degradation of myeloid differentiation factor 88
